Possible Homo sapiens genes, matched automatically to the figure's text: PTCRA, PAEP, THADA, IVD, FAH

Caption: Schematic view of the branched chain amino acid pathway with the proposed pathway for norvaline synthesis from pyruvate in relation with glycolysis and the tricarbonic acid cycle in E. coli. Overflow metabolites and anaerobic routes are included. For simplification some metabolic pathways with more steps are illustrated by an interrupted line. Numbers relate to the amount of enzymatic reactions. Enzymes are indicated by their gene names.
Paper: Norvaline is accumulated after a down-shift of oxygen in Escherichia coli W3110. Jaakko Soini, et al. Microb Cell Fact. 2008;7:30-30. PMC2579280, F1
Pathway figure: Schematic view of the branched chain amino acid pathway with the proposed pathway for norvaline synthesis from pyruvate in relation with glycolysis and the tricarbonic acid cycle in E
